The mechanisms of total triterpenes of the E
Protective Effect of the Total Triterpenes of Euscaphis konishii Hayata Pericarp on Bacillus Calmette-Guérin Plus Lipopolysaccharide-Induced Liver Injury. Wei Huang, et al. Evid Based Complement Alternat Med. 2019;2019:1806021. PMC6475556, F7

Schematic representation of the mechanisms of total triterpenes of the E. konishii pericarp (TTEP) in attenuating BCG/LPS-induced immunological liver injury through suppressing TLR4/NF-κB inflammatory signaling, promoting the expression of antioxidative Nrf2/HO-1 pathway, and inhibiting MAPK-associated hepatocyte apoptosis signaling.

Candidate Homo sapiens genes, from OCR of the figure and alias matching: TLR4, BAX, NQO1
